An enzyme class
Reactions measured:
- 2 H2O + 3-Cyano-L-alanine <-> L-Aspartate + NH3

EC 3.5.5.4, cyanoalanine nitrilase (SABIO-RK enzyme)
Other names: 3-cyano-L-alanine aminohydrolase; beta-cyanoalanine nitrilase
Class: Hydrolases > Acting on carbon-nitrogen bonds, other than peptide bonds > In nitriles